A KEGG ortholog group

[Pathways]
- ATP-dependent chromatin remodeling (map03082)

[Functional classification]
- KEGG Orthology (KO) > Brite Hierarchies > Protein families: genetic information processing > Chromosome and associated proteins
- Chromosome and associated proteins > Eukaryotic type > Chromatin remodeling factors > INO80 complex

This ortholog is nuclear factor related to kappa-B-binding protein.
KEGG ortholog K11671
Symbol: NFRKB, INO80G

[Genes in model organisms]
- Homo sapiens (human): NFRKB
- Mus musculus (house mouse): Nfrkb
- Drosophila melanogaster (fruit fly): CG11970
- Arabidopsis thaliana (thale cress): AT3G45830
- Rattus norvegicus (rat): Nfrkb
- Danio rerio (zebrafish): nfrkb
- Oryza sativa japonica (Japanese rice): 9268967

[References]
- Yao T et al. Distinct modes of regulation of the Uch37 deubiquitinating enzyme in the proteasome and in the Ino80 chromatin-remodeling complex. Mol Cell 31:909-17 (2008) doi:10.1016/j.molcel.2008.08.027
